Regulated entity: PMS2
Type: protein
Organism: Homo sapiens
Identifier: P54278
Protein name: Mismatch repair endonuclease PMS2

Curated causal relations that act on it:
1. TP53 (Cellular tumor antigen p53) up-regulates the quantity of PMS2 by transcriptional regulation.
  Evidence (PMID 15781865; Homo sapiens): .... numerous potentially novel targets, including the DNA mismatch repair genes MLH1 and PMS2. Both of these genes were determined to be responsive to DNA damage and p53 activation in normal human fibroblasts, and have p53-response elements within their first intron.